MNXR132818: beta-lactamase

Reaction: 6-alpha-(1-Hydroxy-1-methylethyl)-penicillanate + H2O = Substituted beta-amino acid
Not balanced or not checked.
EC numbers: 3.5.2.6 (beta-lactamase)

The same reaction in each source database:
- SABIO-RK 6612: H2O + 6-alpha-(1-Hydroxy-1-methylethyl)-penicillanate = Substituted beta-amino acid
